Ortholog: voltage-gated monoatomic cation channel TMEM109
KEGG ortholog K28411
Symbol: TMEM109, MG23

Functional classification:
KEGG Orthology (KO) > Brite Hierarchies > Protein families: signaling and cellular processes > Transporters
Transporters > Other transporters > Pores ion channels

Genes in model organisms:
Homo sapiens (human): TMEM109
Mus musculus (house mouse): Tmem109
Rattus norvegicus (rat): Tmem109
Danio rerio (zebrafish): tmem109, si:dkey-74k8.3

Cross-references:
GO: 0022843
TC: 1.A.74.1

References:
Venturi E et al. Mitsugumin 23 forms a massive bowl-shaped assembly and cation-conducting channel. Biochemistry 50:2623-32 (2011) PMID:21381722
Reilly-O'Donnell B et al. Dysregulated Zn(2+) homeostasis impairs cardiac type-2 ryanodine receptor and mitsugumin 23 functions, leading to sarcoplasmic reticulum Ca(2+) leakage. J Biol Chem 292:13361-13373 (2017) PMID:28630041
Nishi M et al. Mitsugumin23, a novel transmembrane protein on endoplasmic reticulum and nuclear membranes. FEBS Lett 432:191-6 (1998) PMID:9720923
